Antitumor and protumor functions of GD T cells
Correction to: Gamma-delta (γδ) T cells: friend or foe in cancer development?. Yijing Zhao, et al. J Transl Med. 2018;16:122. PMC5941589, F2

Antitumor and protumor functions of γδ T cells. γδ T cells have both direct and indirect antitumor effects. Direct antitumor effects are mediated by lysing the tumor through the perforin-granzyme pathway, providing an early source of the inflammatory cytokines such as IFN-γ and TNF-α, eliminating Fas+ and TRAIL-R+ tumor cells, and ADCC. The indirect antitumor role of γδ T cells is mediated by polarized γδ Tfh cells, which promote B-cell antibody secretion. Besides, γδ T cells also present antigens for αβ T cell priming, trigger dendritic cell (DC) maturation, and induce robust NK cell-mediated antitumor cytotoxicity to play indirect antitumor role. With regard to their protumor effect, γδ T cells can polarize into FOXP3+ γδ Treg cells, and γδ T17 cells. In addition, Vδ1 T cells are another subset of γδ T cells that possess protumor activity. γδ T cells are able to directly impair αβ T cells and DC antitumor immunocyte function. γδ T cells can also enhance MDSC, SPM, and neutrophil immunosuppressive functions. Together, these actions promote tumor angiogenesis, growth, proliferation, metastasis, and immune escape(Parts of this figure are adapted from Van Acker et al.)
